Type: peptide

Targets:
V1A receptor [AVPR1A] (antagonist; pKi 8.9-9.1; human; PMID 8106369, 9322919)
V1B receptor [AVPR1B] (antagonist; pKi 7.5; human; PMID 9322919)
V2 receptor [AVPR2] (antagonist; pKi 6.5-6.6; human; PMID 9322919, 11012895)

Ligand: [Phaa1,D-Tyr(Et)2,Lys6,des-Gly9]AVP